Curated chemical-gene interactions, Comparative Toxicogenomics Database
Organism: Homo sapiens

The compound binds to protein:
- TFRC (PMID 18225897)

Interactions in context:
- TF protein modified form inhibits the reaction [the compound binds to TFRC protein] (PMID 18225897)

Compound: titanium(IV) transferrin (MeSH C117091)
